The PacL1 Chaparone Protein (PacL1) Family (TC 8.A.201)
=======================================================

Transporter Classification Database family. Class 8: Accessory Factors Involved in Transport; subclass 8.A: Auxiliary transport proteins. 10 transport systems.

8.A.201.1.1  PacL1 (Rv3269) of 93 aas and 1 N-terminal TMS. It functions with a high affinity, slow turnover heavy metal transporting ATPase CtpC (Rv3270; TC#3.A.3.32.2), which is required for virulence. It controls the Mn2+ cytoplasmic quota and is involved in the uploading of Mn2+ into secreted metalloproteins (Padilla-Benavides et al. 2013). It shows a preference for Mn2+, but Zn2+, Co2+ and Cu2+ can act as alternative substrates although at slower turnover rates (Padilla-Benavides et al. 2013). Boudehen et al. 2022 showed that zinc resistance also depends on a chaperone-like protein, PacL1 (Rv3269). PacL1 contains an N-terminal TMS, a cytoplasmic region with glutamine/alanine repeats and a C-terminal metal-binding motif (MBM). PacL1 binds Zn2+, but the MBM is required only at high zinc concentrations. PacL1 co-localizes with CtpC, a heavy metal cation-transporting P-type ATPase, in dynamic foci in the mycobacterial plasma membrane, and the two proteins form high molecular weight complexes. Foci formation does not require flotillin or the PacL1 MBM. However, deletion of the PacL1 Glu/Ala repeats leads to loss of CtpC and sensitivity to zinc. Genes pacL1 and ctpC appear to be in the same operon, and homologous gene pairs are found in the genomes of other bacteria. PacL1 colocalizes and functions redundantly with other PacL orthologs in M. tuberculosis. Thus, PacL proteins may act as scaffolds that assemble P-ATPase-containing metal efflux platforms, mediating bacterial resistance to metal poisoning (Boudehen et al. 2022).
Example: PacL1 of Mycobacterium tuberculosis
Protein: Rv3269 (P96874) - Conserved protein - Mycobacterium tuberculosis (strain ATCC 25618 / H37Rv) - 1 TMS

8.A.201.1.2  DUF1490 family protein of 133 aas and 1 N-terminal TMS.
Example: DUF1490 protein of Quadrisphaera setariae
Protein: TXR56092.1 - DUF1490 family protein - Quadrisphaera setariae - 1 TMS

8.A.201.1.3  DUF1490 family protein of 100 aas and 1 N-terminal TMS.
Example: DUF1490 protein of Saccharopolyspora elongata
Protein: WP_132495085.1 - DUF1490 family protein - Saccharopolyspora elongata - 1 TMS

8.A.201.1.4  DUF1490 family protein of 102 aas and 1 N-terminal TM
Example: DUF1490 protein of Mycobacterium shottsii
Protein: WP_198967200.1 - DUF1490 family protein - Mycobacterium shottsii

8.A.201.1.5  DUF1490 family protein of 110 aas and 1 N-terminal TM
Example: DUF1490 protein of Chloroflexi bacterium
Protein: TMD93600.1 - MAG: DUF1490 family protein - Chloroflexi bacterium

8.A.201.2.1  DUF6110 family protein of 116 aas and 1 N-terminal TMS
Example: DUF6110 protein of Anaerococcus mediterraneensis
Protein: WP_072536700 - WP_072536700.1 DUF6110 family protein - Anaerococcus mediterraneensis - 1 TMS

8.A.201.2.2  DUF6110 family protein of 107 aas and 1 N-terminal TMS.
Example: DUF6110 family protein of Peptoniphilus grossensis
Protein: WP_019125777.1 - DUF6110 family protein - Peptoniphilus grossensis - 1 TMS

8.A.201.2.3  DUF6110 family protein of 94 aas and 1 N-terminal TMS.
Example: DUF6110 protein of Urinicoccus massiliensis
Protein: WP_034438463.1 - DUF6110 family protein - Urinicoccus massiliensis - 1 TMS

8.A.201.2.4  DUF6110 family protein of 94 aas and 1 N-terminal TMS.
Example: DUF6110 protein of Murdochiella massiliensis
Protein: WP_075967942.1 - DUF6110 family protein - Murdochiella massiliensis - 1 TMS

8.A.201.2.5  DUF1490 family protein of 113 aas and 1 N-terminal TMS.
Example: DUF1490 protein of Anaerococcus vaginalis
Protein: MBS4889330.1 - MAG: DUF1490 family protein - Anaerococcus vaginalis - 1 TMS